Pathway figure: The proposed model
Paper: Phlda3 regulates beta cell survival during stress. Mohammed Bensellam, et al. Sci Rep. 2019;9:12827. PMC6731300, F9
Automatic matches of the figure's words to Homo sapiens gene names (unchecked): PHLDA3, GPX1, SRXN1

Caption: The proposed model. The elevated levels of proinflammatory cytokines, fatty acids and glucose play a key role in triggering beta cell stress and demise. Phlda3 is a novel adaptive beta cell stress response gene induced downstream of XBP1 that promotes beta cell survival via the repression of the NFκB pathway and the maintenance of adequate antioxidant and adaptive UPR gene expression. FFA; free fatty acids, NO; nitric oxide, ROS; reactive oxygen species, T1D; type 1 diabetes, T2D; type 2 diabetes.
